Relations of Homo sapiens FAM66C in Comparative Toxicogenomics Database, through Pathway Commons
This database curates links between chemicals and genes. Its gene-to-gene pairs are inferred by rule, often only because both genes are linked to the same chemical, so the cited papers may not show a direct effect.

FAM66C catalyses a step that follows the step catalysed by CTSLP8 [PMID 34418280, 34510316]; DEK [PMID 28558019, 34418280]; G3BP1 [PMID 34418280, 35945655]; NR1I3 [PMID 32428594, 34418280]; PKM [PMID 22574221, 34418280]; YWHAZ [PMID 34418280, 35945655].
FAM66C catalyses a step that precedes the step catalysed by F2 [PMID 2030746, 34418280, 35288162]; GJA1 [PMID 17687502, 34418280]; GSR [PMID 1901343, 34418280]; INS [PMID 34418280]; LDHB [PMID 23437403, 34418280]; NNT [PMID 23504317, 34418280]; NR1I3 [PMID 32428594, 34418280]; OAS1 [PMID 15732009, 34418280]; PANX1 [PMID 19213873, 34418280]; PC [PMID 23504317, 34418280]; SOD1 [PMID 29419416, 34418280].
FAM66C changes the state of ADIPOQ [PMID 24802182, 34418280]; AGER [PMID 19833897, 34418280]; ALB [PMID 16313995, 34418280]; APOB [PMID 19489629, 34418280]; APOE [PMID 24802182, 34418280]; AZGP1 [PMID 24802182, 34418280]; BID [PMID 12388107, 19587355, 34418280]; C1R [PMID 24802182, 34418280]; C1S [PMID 24802182, 34418280]; CALU [PMID 24802182, 34418280]; CASP1 [PMID 27783111, 34418280, 35607288, 35961541]; CASP3 [PMID 17309078, 18004065, 22524206, 23453443, 24349266, 24451382 and 8 more]; CASP9 [PMID 30431688, 34418280]; CCL2 [PMID 16600694, 17665966, 19158351, 22036992, 23329836, 32613381 and 1 more]; CEACAM1 [PMID 19924377, 34418280]; CEBPA [PMID 24376792, 34418280]; CEBPB [PMID 24376792, 34418280]; CEBPD [PMID 24376792, 34418280]; CFL1 [PMID 24802182, 34418280]; CHD2 [PMID 29042441, 34418280]; COL1A1 [PMID 24802182, 34418280]; COL1A2 [PMID 24802182, 34418280]; COL3A1 [PMID 24802182, 34418280]; COL4A2 [PMID 24802182, 34418280]; COL5A1 [PMID 24802182, 34418280].
FAM66C changes the state of COL6A1 [PMID 24802182, 34418280]; COL6A2 [PMID 24802182, 34418280]; CTSL [PMID 24802182, 34418280]; CXCL5 [PMID 32613381, 34418280]; CXCL8 [PMID 17665966, 21682256, 34418280, 35264022]; DAXX [PMID 14505347, 34418280]; EDN1 [PMID 24376792, 34418280]; ENO1 [PMID 24802182, 34418280]; ENO2 [PMID 24802182, 34418280]; EP300 [PMID 25192544, 34418280]; ERBB2 [PMID 18655187, 34418280]; FN1 [PMID 16320596, 21829520, 24802182, 34418280]; GCG [PMID 838844, 34418280]; GH1 [PMID 838844, 34418280]; GHRL [PMID 28834253, 34418280]; GPT [PMID 34418280, 37586544]; GSDMD [PMID 34418280, 35607288]; GSN [PMID 24802182, 34418280]; HBB [PMID 25679220, 28911973, 34418280]; HIBCH [PMID 24802182, 34418280]; HIF1A [PMID 25192544, 34418280]; HMGB1 [PMID 19833897, 34418280]; HNF4A [PMID 17992261, 34418280]; HP [PMID 24802182, 34418280]; HSP90AA1 [PMID 18655187, 34418280].
FAM66C changes the state of HSP90B1 [PMID 24802182, 34418280]; HSPB1 [PMID 24802182, 34418280]; ICAM1 [PMID 15304054, 34418280]; IL18 [PMID 34212273, 34418280, 35607288]; IL1B [PMID 19861503, 26341651, 30031708, 30802477, 31838053, 32643284 and 4 more]; IL6 [PMID 14766238, 15304054, 15528032, 17665966, 21682256, 22036992 and 9 more]; INS [PMID 838844, 9032110, 10430617, 10967106, 15153144, 15531508 and 23 more]; IRS1 [PMID 10430617, 34418280]; JUN [PMID 19833897, 28478229, 34418280]; KCNMA1 [PMID 21413024, 34418280]; KCNMB1 [PMID 21413024, 34418280]; MAFA [PMID 34418280]; MAP3K5 [PMID 14505347, 34418280]; MMP1 [PMID 34418280]; MMP2 [PMID 26179980, 34418280]; MMP9 [PMID 28478229, 34418280]; MTOR [PMID 34418280]; NAMPT [PMID 23536823, 34418280]; NCOR1 [PMID 33930463, 34418280]; NR2F1 [PMID 17992261, 34418280]; PAIP2 [PMID 12820898, 34418280]; PARP1 [PMID 17309078, 28478229, 34418280]; PEBP1 [PMID 24802182, 34418280]; PIK3R1 [PMID 10430617, 34418280]; PKM [PMID 23086999, 34418280].
FAM66C changes the state of PPARGC1A [PMID 34418280, 35445903]; PSMB5 [PMID 24802182, 34418280]; PTGDS [PMID 24802182, 34418280]; PTK2 [PMID 17065336, 17309078, 18973755, 19767878, 19892008, 20224876 and 9 more]; RELA [PMID 19833897, 28478229, 33930463, 34418280]; S100A12 [PMID 19833897, 34418280]; S100A8 [PMID 19833897, 34418280]; S100A9 [PMID 24802182, 34418280]; SELE [PMID 15304054, 34418280]; SERPINE1 [PMID 16320596, 34418280]; SERPINF1 [PMID 24802182, 34418280]; SHBG [PMID 17992261, 34418280]; SIRT1 [PMID 24451382, 34418280]; SLC2A5 [PMID 12820898, 34418280]; SOD1 [PMID 12626432, 34418280]; SOD2 [PMID 17309078, 24802182, 34418280]; SRI [PMID 33930463, 34418280]; TAGLN [PMID 24802182, 34418280]; TAS1R1 [PMID 33992720, 34418280]; TAS1R2 [PMID 33992720, 34418280]; TAS1R3 [PMID 33992720, 34418280]; TCF19 [PMID 29042441, 34418280]; TGFB1 [PMID 17199790, 34418280]; TIMP1 [PMID 24802182, 34418280]; TNF [PMID 11726202, 26341651, 30031708, 30802477, 31838053, 32643284 and 4 more].
FAM66C changes the state of TNFRSF11B [PMID 19924377, 34418280]; TXN [PMID 24802182, 34418280]; UCHL3 [PMID 24802182, 34418280]; VCAM1 [PMID 15304054, 34418280]; VEGFA [PMID 12147617, 34418280]; VIM [PMID 24802182, 34418280]; XBP1 [PMID 31022492, 34418280]; XRCC5 [PMID 22926048, 34418280]; XRCC6 [PMID 22926048, 34418280]; YY1 [PMID 34418280, 35445903].
FAM66C controls expression of KCND2.
FAM66C controls production of ATP [PMID 34418280].
FAM66C is affected by 5-aza-2'-deoxycytidine [PMID 21095227]; aflatoxin B1 [PMID 27153756]; aristolochic acid A [PMID 33212167]; benzo[a]pyrene [PMID 27901495]; butanal [PMID 26079696]; pentanal [PMID 26079696]; sunitinib [PMID 31533062]; testosterone undecanoate [PMID 19074003].